One subsystem of iEcHS_1320, a genome-scale metabolic model of Escherichia coli HS: 1 reaction and 1 gene.

1. 2-oxo-hept-3-ene-1,7-dioate hydratase, EC 4.2.1.-
   2-Oxohept-3-ene-1,7-dioate + H2O => 2,4-Dihydroxyhept-2-enedioate  (cytosol)
   Genes: hpaH

Subsystem: Tyrosine metabolism